MNXR169547: reaction in the MetaNetX namespace

Reaction: reduced [NADPH--hemoprotein reductase] + 4-hydroxyphenylacetonitrile + O2 = oxidized [NADPH--hemoprotein reductase] + (S)-4-hydroxymandelonitrile + H2O
Not balanced or not checked.

The same reaction in each source database:
- Rhea 50732: 4-hydroxyphenylacetonitrile + reduced [NADPH--hemoprotein reductase] + O2 = (S)-4-hydroxymandelonitrile + oxidized [NADPH--hemoprotein reductase] + H2O + H(+)
